EC 3.1.2.25: phenylacetyl-CoA hydrolase

Reaction catalysed:
- phenylglyoxylyl-CoA + H2O = phenylglyoxylate + CoA + H(+)
Comments:
- This is the second step in the conversion of phenylacetyl-CoA to phenylglyoxylate, the first step being carried out by EC 1.17.5.1.
Class: Hydrolases (EC 3.-.-.-) > Acting on ester bonds (EC 3.1.-.-) > Thiolester hydrolases (EC 3.1.2.-)
Rhea reactions: phenylglyoxylyl-CoA + H2O = phenylglyoxylate + CoA + H(+) (RHEA:15337)
